mmp21 (ZFIN:ZDB-GENE-100226-2)
Organism: Danio rerio
Type: Gene Ontology causal activity model

Annotated activities:
- mmp21 acts causally upstream of or within determination of left/right symmetry [mutant phenotype: PMID 26429889]
- mmp21 acts causally upstream of or within determination of heart left/right asymmetry [mutant phenotype: PMID 26437028]